Organism: Rickettsia bellii (strain RML369-C)

Sub-pathway: dUMP from dCTP (dUTP route)
Step 1 of 2: dCTP deaminase, gene dcd (RBE_1297), UniProt Q1RGY6, EC 3.5.4.13
  dCTP + H2O + H(+) = dUTP + NH4(+) [RHEA:22680]
  Evidence for the pathway: by sequence model
Step 2 of 2: Deoxyuridine 5'-triphosphate nucleotidohydrolase, gene dut (RBE_0332), UniProt Q1RJQ1, EC 3.6.1.23
  dUTP + H2O = dUMP + diphosphate + H(+) [RHEA:10248]
  Cofactors: Mg(2+)
  Function: This enzyme is involved in nucleotide metabolism: it produces dUMP, the immediate precursor of thymidine nucleotides and it decreases the intracellular concentration of dUTP so that uracil cannot be incorporated into DNA.
  Evidence for the pathway: by sequence model

Pathway: dUMP biosynthesis (pyrimidine metabolism) in Rickettsia bellii (strain RML369-C).
